RHEA:84567: (2E,4E,8Z)-tetradecatrienoyl-CoA + NADPH + H(+) = (3E,8Z)-tetradecadienoyl-CoA + NADP(+)

Left side:
- (2E,4E,8Z)-tetradecatrienoyl-CoA [(2E,4E,8Z)-tetradecatrienoyl-CoA(4−)]: CHEBI:233829; formula C35H52N7O17P3S, charge -4; SMILES CCCCC/C=C\CC/C=C/C=C/C(=O)SCCNC(=O)CCNC(=O)[C@H](O)C(C)(C)COP(=O)([O-])OP(=O)([O-])OC[C@H]1O[C@@H](n2cnc3c(N)ncnc32)[C@H](O)[C@@H]1OP(=O)([O-])[O-]
- NADPH [NADPH(4−)]: CHEBI:57783; formula C21H26N7O17P3, charge -4; SMILES NC(=O)C1=CN([C@@H]2O[C@H](COP(=O)([O-])OP(=O)([O-])OC[C@H]3O[C@@H](n4cnc5c(N)ncnc54)[C@H](OP(=O)([O-])[O-])[C@@H]3O)[C@@H](O)[C@H]2O)C=CC1
- H(+) [hydron]: CHEBI:15378; formula H, charge 1; SMILES [H+]
Right side:
- (3E,8Z)-tetradecadienoyl-CoA [(3E,8Z)-tetradecadienoyl-CoA(4−)]: CHEBI:233830; formula C35H54N7O17P3S, charge -4; SMILES CCCCC/C=C\CCC/C=C/CC(=O)SCCNC(=O)CCNC(=O)[C@H](O)C(C)(C)COP(=O)([O-])OP(=O)([O-])OC[C@H]1O[C@@H](n2cnc3c(N)ncnc32)[C@H](O)[C@@H]1OP(=O)([O-])[O-]
- NADP(+) [NADP(3−)]: CHEBI:58349; formula C21H25N7O17P3, charge -3; SMILES NC(=O)c1ccc[n+]([C@@H]2O[C@H](COP(=O)([O-])OP(=O)([O-])OC[C@H]3O[C@@H](n4cnc5c(N)ncnc54)[C@H](OP(=O)([O-])[O-])[C@@H]3O)[C@@H](O)[C@H]2O)c1
Reaction SMILES (left to right): CCCCC/C=C\CC/C=C/C=C/C(=O)SCCNC(=O)CCNC(=O)[C@H](O)C(C)(C)COP(=O)([O-])OP(=O)([O-])OC[C@H]1O[C@@H](N2C=NC3=C2N=CN=C3N)[C@H](O)[C@@H]1OP(=O)([O-])[O-].NC(=O)C1=CN([C@@H]2O[C@H](COP(=O)([O-])OP(=O)([O-])OC[C@H]3O[C@@H](N4C=NC5=C4N=CN=C5N)[C@H](OP(=O)([O-])[O-])[C@@H]3O)[C@@H](O)[C@H]2O)C=CC1.[H+]>>CCCCC/C=C\CCC/C=C/CC(=O)SCCNC(=O)CCNC(=O)[C@H](O)C(C)(C)COP(=O)([O-])OP(=O)([O-])OC[C@H]1O[C@@H](N2C=NC3=C2N=CN=C3N)[C@H](O)[C@@H]1OP(=O)([O-])[O-].NC(=O)C1=CC=C[N+]([C@@H]2O[C@H](COP(=O)([O-])OP(=O)([O-])OC[C@H]3O[C@@H](N4C=NC5=C4N=CN=C5N)[C@H](OP(=O)([O-])[O-])[C@@H]3O)[C@@H](O)[C@H]2O)=C1
Status: preliminary, chemically balanced.
Comment: Inferred from experimental evidence in parent RHEA:45912
Specific form of: a (2E,4E)-dienoyl-CoA + NADPH + H(+) = a 4,5-saturated-(3E)-enoyl-CoA + NADP(+) (RHEA:45912)

Enzymes curated in Swiss-Prot (3 proteins, 3 organisms):
- Homo sapiens (Human): DECR1, 2,4-dienoyl-CoA reductase [(3E)-enoyl-CoA-producing], mitochondrial (Q16698; physiological direction left-to-right; curator inference; PMID:15531764, PMID:26474213)
- Mus musculus (Mouse): Decr1, 2,4-dienoyl-CoA reductase [(3E)-enoyl-CoA-producing], mitochondrial (Q9CQ62; physiological direction left-to-right; by similarity)
- Rattus norvegicus (Rat): Decr1, 2,4-dienoyl-CoA reductase [(3E)-enoyl-CoA-producing], mitochondrial (Q64591; physiological direction left-to-right; by similarity)

Literature: PMID:10760462, PMID:26474213
